Complex: MRIP-MBS-RHOA complex
Species: Homo sapiens
Database: CORUM
Functions: protein binding; enzyme regulator activity; regulation of catalytic activity; protein-containing complex assembly
Purification: coimmunoprecipitation
Reference: PMID 14506264

Subunits (3):
- PPP1R12A (protein phosphatase 1 regulatory subunit 12A): Protein phosphatase 1 regulatory subunit 12A
- RHOA (ras homolog family member A): Transforming protein RhoA
- MPRIP (myosin phosphatase Rho interacting protein): Myosin phosphatase Rho-interacting protein
